Reaction: (8Z,11Z,14Z,17Z)-eicosatetraenoyl-CoA (MNXM1104574) + NADP(+) (MNXM5) = Eicosa-2E,8Z,11Z,14Z,17Z-pentaenoyl-CoA (MNXM164756) + H(+) (MNXM1) + NADPH (MNXM738702)
Mass and charge balanced.

The same reaction in each source database:
- BiGG: Nicotinamide adenine dinucleotide phosphate + Eicosatetranoyl coenzyme A = H+ + Nicotinamide adenine dinucleotide phosphate - reduced + Eicosa-2E,8Z,11Z,14Z,17Z-pentaenoyl-CoA

Names: RE3106

Source identifiers: BiGG RE3106C
MetaNetX MNXR103790
